EC 5.6.1.3: plus-end-directed kinesin ATPase (BRENDA) (part 4 of 8)

Inhibitors (-) (continued):
- N-[3-methoxy-4'-(trifluoromethyl)biphenyl-4-yl]sulfuric diamide; Homo sapiens [Parrish 2007]
- N-[4'-(trifluoromethyl)biphenyl-4-yl]methanesulfonamide; Homo sapiens [Parrish 2007]
- N-[4'-(trifluoromethyl)biphenyl-4-yl]sulfuric diamide; Homo sapiens [Parrish 2007]
- N-ethylmaleimide; Doryteuthis pealeii [Vale 1985, Mitchison 1986]
- N1-phenyl-N1-(((2R,4aS,5R,10bS)-5-phenyl-9-(trifluoromethyl)-3,4,4a,5,6,10b-hexahydro-2H-pyrano[3,2-c]quinolin-2-yl)methyl)ethane-1,2-diamine; Homo sapiens [Schiemann 2010]
- PVZB1194 (allosteric inhibitor, biphenyl-type inhibitor, binding structure of the inhibitor in complex with the Eg5 motor domain: inhibitor PVZB1194 binds to the alpha4/alpha6 allosteric pocket 15 A from the ATP-binding pocket, which differs from conventional allosteric inhibitors that bind to the allosteric L5/alpha2/alpha 3 pocket of Eg5. Binding of the inhibitor is involved in the neck-linker conformation and also causes conformational changes around the ATP-binding pocket through Tyr104 to affect the interaction of ATP with the pocket. Folding rearrangement of enzyme Eg5 induced by PVZB1194 in the absence of nucleotides and microtubules. Residue Tyr104 is involved in ATP-competitive inhibition by PVZB1194); Homo sapiens [Yokoyama 2015]
- S-trityl-L-cysteine; Homo sapiens [Abualhasan 2012]
- S-trityl-L-cysteine (tight binding inhibitor, specific for kinesin Eg5. Inhibits Eg5-driven microtubule sliding velocity in a reversible fashion with a IC50 of 500 nM. The S and D-enantiomers of tritylcysteine are nearly equally potent. No inhibition of KIF2A/Kif2 (kinesin-13 family), KIF2C/MCAK (kinesin-13 family), KIF5B/HsuKHC (kinsin-1 family), KIF19/HsCENP-E (kinesin-7 family), KIF20A/HsRabK6 (kinsin-6 family), KIF22A/HsKid (kinesin-10 family), KIF23/HsMKLP1 (kinesin-6 family), KIFC1/HsKIFC1 (kinesin-14 family)); Homo sapiens [Skoufias 2006]
- SB-731489; Homo sapiens [Luo 2007]
- V5+; Bos taurus, Doryteuthis pealeii [Vale 1985, Mitchison 1986]

Ki:
- 0.000001 mM for N-(3-aminopropyl)-N-[(1R)-1-(3-benzyl-7-chloro-4-oxo-3,4-dihydroquinazolin-2-yl)-2-methylpropyl]-3-fluoro-4-methylbenzamide (wild-type); Homo sapiens [Parrish 2007]
- 0.0000017 mM for 6-[4-(trifluoromethyl)phenyl]-3,4-dihydroquinolin-2(1H)-one (wild-type, pH 6.8); Homo sapiens [Luo 2007]
- 0.0000035 mM for N-[3-fluoro-4'-(trifluoromethyl)biphenyl-4-yl]sulfuric diamide (wild-type); Homo sapiens [Parrish 2007]
- 0.000006 mM for N-[3-fluoro-4'-(trifluoromethyl)biphenyl-4-yl]sulfuric diamide (mutant D130V); Homo sapiens [Parrish 2007]
- 0.0000062 mM for N-[4'-(trifluoromethyl)biphenyl-4-yl]sulfuric diamide (wild-type); Homo sapiens [Parrish 2007]
- 0.000007 mM for N-[4'-(trifluoromethyl)biphenyl-4-yl]sulfuric diamide (mutant D130V); Homo sapiens [Parrish 2007]
- 0.000066 mM for 6-[4-(trifluoromethyl)phenyl]-3,4-dihydroquinolin-2(1H)-one (mutant I299F, pH 6.8); Homo sapiens [Luo 2007]
- 0.000109 mM for 6-[4-(trifluoromethyl)phenyl]-3,4-dihydroquinolin-2(1H)-one (mutant A356T, pH 6.8); Homo sapiens [Luo 2007]
- 0.00011 mM for N-[4'-(trifluoromethyl)biphenyl-4-yl]methanesulfonamide (mutant D130V); Homo sapiens [Parrish 2007]
- 0.00012 mM for N-[4'-(trifluoromethyl)biphenyl-4-yl]methanesulfonamide (wild-type); Homo sapiens [Parrish 2007]
- 0.00035 mM for N-(3-aminopropyl)-N-[(1R)-1-(3-benzyl-7-chloro-4-oxo-3,4-dihydroquinazolin-2-yl)-2-methylpropyl]-3-fluoro-4-methylbenzamide (mutant D130V); Homo sapiens [Parrish 2007]
- 0.00045 mM for ADP (motor domain (amino acid residues 1-358), competitive inhibition of 2'-(3')-O-(N-methylanthraniloyl)ATP binding in the absence of microtubles, pH 7.2, temperature not specified in the publication); Homo sapiens [Zhao 2010]
- 0.0033 mM for ADP (motor domain (amino acid residues 1-368), competitive inhibition of 2'-(3')-O-(N-methylanthraniloyl)ATP binding in the absence of microtubles, pH 7.2, temperature not specified in the publication); Homo sapiens [Zhao 2010]
- 0.048 mM for ADP (motor domain (amino acid residues 1-368), competitive inhibition of 2'-(3')-O-(N-methylanthraniloyl)ATP binding in the presence of microtubles, pH 7.2, temperature not specified in the publication); Homo sapiens [Zhao 2010]
- 0.054 mM for ADP (motor domain (amino acid residues 1-358), competitive inhibition of 2'-(3')-O-(N-methylanthraniloyl)ATP binding in the presence of microtubles, pH 7.2, temperature not specified in the publication); Homo sapiens [Zhao 2010]

IC50:
- 0.00000023 mM for docetaxel (mutant D130V, pH 6.8); Homo sapiens [Luo 2007]
- 0.0000003 mM for docetaxel (wild-type, pH 6.8); Homo sapiens [Luo 2007]
- 0.00000045 mM for 6-[4-(trifluoromethyl)phenyl]-3,4-dihydroquinolin-2(1H)-one (mutant D130V, pH 6.8); Homo sapiens [Luo 2007]
- 0.00000046 mM for SB-731489 (wild-type, pH 6.8); Homo sapiens [Luo 2007]
- 0.000002 mM for 3-(dimethylamino)-N-(((2R,4aS,5R,10bS)-9-isopropyl-5-phenyl-3,4,4a,5,6,10b-hexahydro-2H-pyrano[3,2-c]quinolin-2-yl)methyl)propane-1-sulfonamide (pH and temperature not specified in the publication); Homo sapiens [Schiemann 2010]
- 0.000002 mM for N-(((2R,4aS,5R,10bS)-9-chloro-7-fluoro-5-phenyl-3,4,4a,5,6,10b-hexahydro-2H-pyrano[3,2-c]quinolin-2-yl)methyl)-2-(dimethylamino)ethanesulfonamide (pH and temperature not specified in the publication); Homo sapiens [Schiemann 2010]
- 0.000003 mM for 1-((2R,4aS,5R,10bS)-9-bromo-7-fluoro-5-phenyl-3,4,4a,5,6,10b-hexahydro-2H-pyrano[3,2-c]quinolin-2-yl)-N-methylmethanamine (pH and temperature not specified in the publication); Homo sapiens [Schiemann 2010]
- 0.000004 mM for 1-((2R,4aS,5R,10bS)-9-(tert-butyl)-5-phenyl-3,4,4a,5,6,10b-hexahydro-2H-pyrano[3,2-c]quinolin-2-yl)-N-methylmethanamine (pH and temperature not specified in the publication); Homo sapiens [Schiemann 2010]
- 0.000004 mM for 2-(methylamino)-N-(((2R,4aS,5R,10bS)-5-phenyl-9-(trifluoromethyl)-3,4,4a,5,6,10b-hexahydro-2H-pyrano[3,2-c]quinolin-2-yl)methyl)ethanesulfonothioamide (pH and temperature not specified in the publication); Homo sapiens [Schiemann 2010]
- 0.000004 mM for 4-((2R,4aS,5R,10bS)-2-((methylamino)methyl)-9-(trifluoromethyl)-3,4,4a,5,6,10b-hexahydro-2H-pyrano[3,2-c]quinolin-5-yl)phenol (pH and temperature not specified in the publication); Homo sapiens [Schiemann 2010]
- 0.000005 mM for 2-((2R,4aS,5R,10bS)-9-(tert-butyl)-2-((methylamino)methyl)-3,4,4a,5,6,10b-hexahydro-2H-pyrano[3,2-c]quinolin-5-yl)benzenethiol (pH and temperature not specified in the publication); Homo sapiens [Schiemann 2010]
- 0.000005 mM for N-(((2R,4aS,5R,10bS)-9-bromo-7-fluoro-5-phenyl-3,4,4a,5,6,10b-hexahydro-2H-pyrano[3,2-c]quinolin-2-yl)methyl)-4-(dimethylamino)butanamide (pH and temperature not specified in the publication); Homo sapiens [Schiemann 2010]
- 0.000005 mM for N-[3-fluoro-4'-(trifluoromethyl)biphenyl-4-yl]sulfuric diamide; Homo sapiens [Parrish 2007]
- 0.000006 mM for (2R,4aS,5R,10bS)-2-((1H-1,2,4-triazol-1-yl)methyl)-5-phenyl-9-(trifluoromethyl)-3,4,4a,5,6,10b-hexahydro-2H-pyrano[3,2-c]quinoline (pH and temperature not specified in the publication); Homo sapiens [Schiemann 2010]
- 0.000006 mM for N-(2-((((2R,4aS,5R,10bS)-9-bromo-7-fluoro-5-phenyl-3,4,4a,5,6,10b-hexahydro-2H-pyrano[3,2-c]quinolin-2-yl)methyl)amino)ethyl)acetamide (pH and temperature not specified in the publication); Homo sapiens [Schiemann 2010]
- 0.000007 mM for 2-((((2R,4aS,5R,10bS)-9-chloro-7-fluoro-5-phenyl-3,4,4a,5,6,10b-hexahydro-2H-pyrano[3,2-c]quinolin-2-yl)methyl)amino)ethanol (pH and temperature not specified in the publication); Homo sapiens [Schiemann 2010]
- 0.000007 mM for 3-amino-N-methyl-N-(((2R,4aS,5R,10bS)-5-phenyl-9-(trifluoromethyl)-3,4,4a,5,6,10b-hexahydro-2H-pyrano[3,2-c]quinolin-2-yl)methyl)propane-1-sulfonothioamide (pH and temperature not specified in the publication); Homo sapiens [Schiemann 2010]
- 0.000008 mM for 1-(2-(dimethylamino)ethyl)-3-(((2R,4aS,5R,10bS)-5-phenyl-9-(trifluoromethyl)-3,4,4a,5,6,10b-hexahydro-2H-pyrano[3,2-c]quinolin-2-yl)methyl)urea (i.e. EMD 534085, pH and temperature not specified in the publication); Homo sapiens [Schiemann 2010]
- 0.00001 mM for 1-(3-hydroxypropyl)-3-(((2R,4aS,5R,10bS)-5-phenyl-9-(trifluoromethyl)-3,4,4a,5,6,10b-hexahydro-2H-pyrano[3,2-c]quinolin-2-yl)methyl)urea (pH and temperature not specified in the publication); Homo sapiens [Schiemann 2010]
- 0.000011 mM for 1-((2R,4aS,5R,10bS)-9-cyclopropyl-5-phenyl-3,4,4a,5,6,10b-hexahydro-2H-pyrano[3,2-c]quinolin-2-yl)-N-methylmethanamine (pH and temperature not specified in the publication); Homo sapiens [Schiemann 2010]
- 0.000011 mM for 1-[4'-(trifluoromethyl)biphenyl-4-yl]thiourea; Homo sapiens [Parrish 2007]
- 0.000011 mM for 3-amino-1-(6-ethyl-1-(3-hydroxyphenyl)-3,4-dihydro-1H-pyrido[3,4-b]indol-2(9H)-yl)propan-1-one (pH and temperature not specified in the publication); Homo sapiens [Barsanti 2010]
- 0.000014 mM for 2-(dimethylamino)ethyl (((2R,4aS,5R,10bS)-5-phenyl-9-(trifluoromethyl)-3,4,4a,5,6,10b-hexahydro-2H-pyrano[3,2-c]quinolin-2-yl)methyl)carbamate (pH and temperature not specified in the publication); Homo sapiens [Schiemann 2010]
- 0.000015 mM for 1-[3'-fluoro-4'-(trifluoromethyl)biphenyl-4-yl]urea; Homo sapiens [Parrish 2007]
- 0.000015 mM for 1-[3-fluoro-4'-(trifluoromethyl)biphenyl-4-yl]urea; Homo sapiens [Parrish 2007]
- 0.000017 mM for 4-((4aS,5R,10bS)-9-(tert-butyl)-3,4,4a,5,6,10b-hexahydro-2H-pyrano[3,2-c]quinolin-5-yl)-2-fluorophenol (pH and temperature not specified in the publication); Homo sapiens [Schiemann 2010]
- 0.000018 mM for N-[4'-(trifluoromethyl)biphenyl-4-yl]sulfuric diamide; Homo sapiens [Parrish 2007]
- 0.000019 mM for 2-((((2R,4aS,5R,10bS)-9-(tert-butyl)-5-phenyl-3,4,4a,5,6,10b-hexahydro-2H-pyrano[3,2-c]quinolin-2-yl)methyl)(ethyl)amino)ethanol (pH and temperature not specified in the publication); Homo sapiens [Schiemann 2010]
- 0.000019 mM for N1-phenyl-N1-(((2R,4aS,5R,10bS)-5-phenyl-9-(trifluoromethyl)-3,4,4a,5,6,10b-hexahydro-2H-pyrano[3,2-c]quinolin-2-yl)methyl)ethane-1,2-diamine (pH and temperature not specified in the publication); Homo sapiens [Schiemann 2010]
- 0.00002 mM for ((2R,4aS,5R,10bS)-5-phenyl-9-(trifluoromethyl)-3,4,4a,5,6,10b-hexahydro-2H-pyrano[3,2-c]quinolin-2-yl)methanamine (pH and temperature not specified in the publication); Homo sapiens [Schiemann 2010]
- 0.00002 mM for 3-amino-1-(1-(3-hydroxyphenyl)-6-methyl-3,4-dihydro-1H-pyrido[3,4-b]indol-2(9H)-yl)propan-1-one (pH and temperature not specified in the publication); Homo sapiens [Barsanti 2010]
- 0.000024 mM for N-[3-amino-4'-(trifluoromethyl)biphenyl-4-yl]sulfuric diamide; Homo sapiens [Parrish 2007]
- 0.000025 mM for 2-((4aS,5R,10bS)-9-(tert-butyl)-3,4,4a,5,6,10b-hexahydro-2H-pyrano[3,2-c]quinolin-5-yl)benzenethiol (pH and temperature not specified in the publication); Homo sapiens [Schiemann 2010]
- 0.000027 mM for 3-amino-1-(6-bromo-1-(3-hydroxyphenyl)-3,4-dihydro-1H-pyrido[3,4-b]indol-2(9H)-yl)propan-1-one (pH and temperature not specified in the publication); Homo sapiens [Barsanti 2010]
- 0.000028 mM for 1-[3'-nitro-4'-(trifluoromethyl)biphenyl-4-yl]urea; Homo sapiens [Parrish 2007]
- 0.000031 mM for 1-[4-(1,3-benzodioxol-5-yl)phenyl]urea; Homo sapiens [Parrish 2007]
- 0.000034 mM for 4-((4aS,5R,10bS)-9-(tert-butyl)-3,4,4a,5,6,10b-hexahydro-2H-pyrano[3,2-c]quinolin-5-yl)phenol (pH and temperature not specified in the publication); Homo sapiens [Schiemann 2010]
- 0.000036 mM for 6-[4-(trifluoromethyl)phenyl]-3,4-dihydroquinolin-2(1H)-one (wild-type, pH 6.8); Homo sapiens [Luo 2007]
- 0.000039 mM for 1-[4'-(trifluoromethyl)biphenyl-4-yl]urea; Homo sapiens [Parrish 2007]
- 0.000039 mM for 3-amino-1-(6-chloro-1-(3-hydroxyphenyl)-3,4-dihydro-1H-pyrido[3,4-b]indol-2(9H)-yl)propan-1-one (pH and temperature not specified in the publication); Homo sapiens [Barsanti 2010]
- 0.00004 mM for 3-((4aS,5R,10bS)-9-(tert-butyl)-3,4,4a,5,6,10b-hexahydro-2H-pyrano[3,2-c]quinolin-5-yl)phenol (pH and temperature not specified in the publication); Homo sapiens [Schiemann 2010]
- 0.000049 mM for 2-amino-1-(1-(3-hydroxyphenyl)-6-methyl-3,4-dihydro-1H-pyrido[3,4-b]indol-2(9H)-yl)ethanone (pH and temperature not specified in the publication); Homo sapiens [Barsanti 2010]
- 0.000054 mM for 1-(4'-tert-butylbiphenyl-4-yl)urea; Homo sapiens [Parrish 2007]
- 0.000057 mM for 1-[4'-(propan-2-yl)biphenyl-4-yl]urea; Homo sapiens [Parrish 2007]
- 0.000058 mM for 1-((2R,4aS,5R,10bS)-5-(4-fluorophenyl)-9-(trifluoromethyl)-3,4,4a,5,6,10b-hexahydro-2H-pyrano[3,2-c]quinolin-2-yl)-N-methylmethanamine (pH and temperature not specified in the publication); Homo sapiens [Schiemann 2010]
- 0.000058 mM for 1-(4'-[(trifluoromethyl)sulfonyl]biphenyl-4-yl)urea; Homo sapiens [Parrish 2007]
- 0.000058 mM for 3-amino-1-(1-(3-hydroxyphenyl)-6-methyl-3,4-dihydro-1H-pyrido[3,4-b]indol-2(9H)-yl)propan-1-one (pH and temperature not specified in the publication); Homo sapiens [Barsanti 2010]
- 0.0000586 mM for (2R)-2-amino-3-((1-(4-chlorophenyl)-1,2-diphenylethyl)sulfanyl)propanoic acid (inhibition of basal ATPase activity, pH not specified in the publication, 25°C); Homo sapiens [Abualhasan 2012]
- 0.000064 mM for 4'-(trifluoromethyl)biphenyl-4-yl sulfamate; Homo sapiens [Parrish 2007]
- 0.000065 mM for N-(2-aminoethyl)-4-methyl-N-(((2R,4aS,5R,10bS)-5-phenyl-9-(trifluoromethyl)-3,4,4a,5,6,10b-hexahydro-2H-pyrano[3,2-c]quinolin-2-yl)methyl)benzamide (pH and temperature not specified in the publication); Homo sapiens [Schiemann 2010]
- 0.000066 mM for N-[3-methoxy-4'-(trifluoromethyl)biphenyl-4-yl]sulfuric diamide; Homo sapiens [Parrish 2007]
- 0.000067 mM for 1-[4-(2,2,3,3-tetrafluoro-2,3-dihydro-1,4-benzodioxin-6-yl)phenyl]urea; Homo sapiens [Parrish 2007]
- 0.000067 mM for N-[3-chloro-4'-(trifluoromethyl)biphenyl-4-yl]sulfuric diamide; Homo sapiens [Parrish 2007]
- 0.0000676 mM for (2R)-2-amino-3-((1-(3-hydroxyphenyl)-1,2-diphenylethyl)sulfanyl)propanoic acid (inhibition of basal ATPase activity, pH not specified in the publication, 25°C); Homo sapiens [Abualhasan 2012]
- 0.000086 mM for 4-amino-1-(1-(3-hydroxyphenyl)-6-methyl-3,4-dihydro-1H-pyrido[3,4-b]indol-2(9H)-yl)butan-1-one (pH and temperature not specified in the publication); Homo sapiens [Barsanti 2010]
- 0.00009 mM for (4aS,5R,10bS)-7-fluoro-5-phenyl-9-(trifluoromethyl)-3,4,4a,5,6,10b-hexahydro-2H-pyrano[3,2-c]quinoline (pH and temperature not specified in the publication); Homo sapiens [Schiemann 2010]
- 0.000095 mM for 4-((4aS,5R,10bS)-9-(tert-butyl)-3,4,4a,5,6,10b-hexahydro-2H-pyrano[3,2-c]quinolin-5-yl)benzene-1,2-diol (pH and temperature not specified in the publication); Homo sapiens [Schiemann 2010]
- 0.0001 mM for 1-(1-(3-hydroxyphenyl)-6-methyl-3,4-dihydro-1H-pyrido[3,4-b]indol-2(9H)-yl)-3-(piperidin-1-yl)propan-1-one (pH and temperature not specified in the publication); Homo sapiens [Barsanti 2010]
- 0.0001 mM for 3-amino-1-(1-(3-fluorophenyl)-6-methyl-3,4-dihydro-1H-pyrido[3,4-b]indol-2(9H)-yl)propan-1-one (pH and temperature not specified in the publication); Homo sapiens [Barsanti 2010]
- 0.0001065 mM for (2R)-2-amino-3-((1,1-bis(4-methylphenyl)-2-phenylethyl)sulfanyl)propanoic acid (inhibition of basal ATPase activity, pH not specified in the publication, 25°C); Homo sapiens [Abualhasan 2012]
- 0.00011 mM for (4aS,5R,10bS)-5-phenyl-9-(trifluoromethyl)-3,4,4a,5,6,10b-hexahydro-2H-pyrano[3,2-c]quinoline (pH and temperature not specified in the publication); Homo sapiens [Schiemann 2010]
- 0.00012 mM for (4aS,5R,10bS)-9-(tert-butyl)-5-phenyl-3,4,4a,5,6,10b-hexahydro-2H-pyrano[3,2-c]quinoline (pH and temperature not specified in the publication); Homo sapiens [Schiemann 2010]
- 0.00012 mM for 3-((4aS,5R,10bS)-9-(tert-butyl)-3,4,4a,5,6,10b-hexahydro-2H-pyrano[3,2-c]quinolin-5-yl)benzenethiol (pH and temperature not specified in the publication); Homo sapiens [Schiemann 2010]
- 0.0001289 mM for (2R)-2-amino-3-((1-(3-chlorophenyl)-1,2-diphenylethyl)sulfanyl)propanoic acid (inhibition of basal ATPase activity, pH not specified in the publication, 25°C); Homo sapiens [Abualhasan 2012]
- 0.00013 mM for (4aS,5R,10bS)-9-ethyl-5-phenyl-3,4,4a,5,6,10b-hexahydro-2H-pyrano[3,2-c]quinoline (pH and temperature not specified in the publication); Homo sapiens [Schiemann 2010]
- 0.00013 mM for (4aS,5R,10bS)-9-isopropyl-5-phenyl-3,4,4a,5,6,10b-hexahydro-2H-pyrano[3,2-c]quinoline (pH and temperature not specified in the publication); Homo sapiens [Schiemann 2010]
- 0.000138 mM for (2R)-2-amino-3-((1,1,2-triphenylethyl)sulfanyl)propanoic acid (inhibition of basal ATPase activity, pH not specified in the publication, 25°C); Homo sapiens [Abualhasan 2012]
- 0.0001409 mM for 2-((1-(4-chlorophenyl)-1,2-diphenylethyl)sulfanyl)ethanamine (inhibition of basal ATPase activity, pH not specified in the publication, 25°C); Homo sapiens [Abualhasan 2012]
- 0.0001505 mM for (2R)-2-amino-3-((1-(4-fluorophenyl)-1,2-diphenylethyl)sulfanyl)propanoic acid (inhibition of basal ATPase activity, pH not specified in the publication, 25°C); Homo sapiens [Abualhasan 2012]
- 0.000155 mM for N-(3-(6-chloro-1-(3-hydroxyphenyl)-3,4-dihydro-1H-pyrido[3,4-b]indol-2(9H)-yl)-3-oxopropyl)methanesulfonamide (pH and temperature not specified in the publication); Homo sapiens [Barsanti 2010]
- 0.0001594 mM for (2R)-2-amino-3-((1-(4-hydroxyphenyl)-1,2-diphenylethyl)sulfanyl)propanoic acid (inhibition of basal ATPase activity, pH not specified in the publication, 25°C); Homo sapiens [Abualhasan 2012]
- 0.0001676 mM for (2R)-2-amino-3-((1-(4-methylphenyl)-1,2-diphenylethyl)sulfanyl)propanoic acid (inhibition of basal ATPase activity, pH not specified in the publication, 25°C); Homo sapiens [Abualhasan 2012]
- 0.00017 mM for (4aS,5R,10bS)-9-(tert-butyl)-5-(2-fluorophenyl)-3,4,4a,5,6,10b-hexahydro-2H-pyrano[3,2-c]quinoline (pH and temperature not specified in the publication); Homo sapiens [Schiemann 2010]
- 0.0001719 mM for 2-((1-(4-methylphenyl)-1,2-diphenylethyl)sulfanyl)ethanamine (inhibition of basal ATPase activity, pH not specified in the publication, 25°C); Homo sapiens [Abualhasan 2012]
- 0.000175 mM for 3-amino-1-(6-methyl-1-phenyl-3,4-dihydro-1H-pyrido[3,4-b]indol-2(9H)-yl)propan-1-one (pH and temperature not specified in the publication); Homo sapiens [Barsanti 2010]
- 0.0001782 mM for (2R)-2-amino-3-((1,1-bis(4-fluorophenyl)-2-phenylethyl)sulfanyl)propanoic acid (inhibition of basal ATPase activity, pH not specified in the publication, 25°C); Homo sapiens [Abualhasan 2012]
- 0.0001859 mM for S-trityl-L-cysteine (inhibition of basal ATPase activity, pH not specified in the publication, 25°C); Homo sapiens [Abualhasan 2012]
- 0.000186 mM for 3-(2-((2-aminoethyl)sulfonyl)-6-chloro-2,3,4,9-tetrahydro-1H-pyrido[3,4-b]indol-1-yl)phenol (pH and temperature not specified in the publication); Homo sapiens [Barsanti 2010]
- 0.0001912 mM for (2R)-2-amino-3-((1-(3,4-dichlorophenyl)-1,2-diphenylethyl)sulfanyl)propanoic acid (inhibition of basal ATPase activity, pH not specified in the publication, 25°C); Homo sapiens [Abualhasan 2012]
- 0.0002 mM for 1-(1-(3-hydroxyphenyl)-6-methyl-3,4-dihydro-1H-pyrido[3,4-b]indol-2(9H)-yl)ethanone (pH and temperature not specified in the publication); Homo sapiens [Barsanti 2010]
- 0.0002 mM for 3-amino-1-(1-(3-hydroxyphenyl)-6-(trifluoromethoxy)-3,4-dihydro-1H-pyrido[3,4-b]indol-2(9H)-yl)propan-1-one (pH and temperature not specified in the publication); Homo sapiens [Barsanti 2010]
- 0.0002168 mM for (2R)-2-amino-3-((1-(2-fluorophenyl)-1,2-diphenylethyl)sulfanyl)propanoic acid (inhibition of basal ATPase activity, pH not specified in the publication, 25°C); Homo sapiens [Abualhasan 2012]
- 0.0002293 mM for 2-((1-(3,4-dichlorophenyl)-1,2-diphenylethyl)sulfanyl)ethanamine (inhibition of basal ATPase activity, pH not specified in the publication, 25°C); Homo sapiens [Abualhasan 2012]
- 0.00023 mM for 3-amino-1-(6-chloro-1-cyclohexyl-3,4-dihydro-1H-pyrido[3,4-b]indol-2(9H)-yl)propan-1-one (pH and temperature not specified in the publication); Homo sapiens [Barsanti 2010]
- 0.00023 mM for 4-(2-[1-(2,4,6-trifluorophenyl)cyclopropyl]-1,3-thiazol-4-yl)pyridine; Homo sapiens [Rickert 2008]
- 0.0002375 mM for (2R)-2-amino-3-((2-(3-chlorophenyl)-1,1-diphenylethyl)sulfanyl)propanoic acid (inhibition of basal ATPase activity, pH not specified in the publication, 25°C); Homo sapiens [Abualhasan 2012]
- 0.0002412 mM for 2-(tritylthio)ethanamine (inhibition of basal ATPase activity, pH not specified in the publication, 25°C); Homo sapiens [Abualhasan 2012]
- 0.0002518 mM for (2R)-2-amino-3-((1,1-bis(4-chlorophenyl)-2-phenylethyl)sulfanyl)propanoic acid (inhibition of basal ATPase activity, pH not specified in the publication, 25°C); Homo sapiens [Abualhasan 2012]
- 0.0002561 mM for 2-((1-(3-hydroxyphenyl)-1,2-diphenylethyl)sulfanyl)ethanamine (inhibition of basal ATPase activity, pH not specified in the publication, 25°C); Homo sapiens [Abualhasan 2012]
- 0.000261 mM for 2-((1,1-bis(4-methylphenyl)-2-phenylethyl)sulfanyl)ethanamine (inhibition of basal ATPase activity, pH not specified in the publication, 25°C); Homo sapiens [Abualhasan 2012]
- 0.00027 mM for (4aS,5R,10bS)-9-(tert-butyl)-5-(4-fluorophenyl)-3,4,4a,5,6,10b-hexahydro-2H-pyrano[3,2-c]quinoline (pH and temperature not specified in the publication); Homo sapiens [Schiemann 2010]
- 0.00028 mM for 4-(2-[1-(2,6-difluorophenyl)cyclopropyl]-1,3-thiazol-4-yl)pyridine; Homo sapiens [Rickert 2008]
- 0.00029 mM for 4-(2-[1-(4-chlorophenyl)cyclopropyl]-1,3-thiazol-4-yl)pyridine; Homo sapiens [Rickert 2008]
- 0.0003 mM for (4aS,10bS)-9-(tert-butyl)-5-phenyl-3,4,4a,5,6,10b-hexahydro-2H-pyrano[3,2-c]quinoline (pH and temperature not specified in the publication); Homo sapiens [Schiemann 2010]
- 0.0003 mM for 2-((4aS,5R,10bS)-9-(tert-butyl)-3,4,4a,5,6,10b-hexahydro-2H-pyrano[3,2-c]quinolin-5-yl)-4-chlorobenzenethiol (pH and temperature not specified in the publication); Homo sapiens [Schiemann 2010]
- 0.0003 mM for 4-(2-[1-(2-fluorophenyl)cyclopropyl]-1,3-thiazol-4-yl)pyridine; Homo sapiens [Rickert 2008]
- 0.00033 mM for 4-(2-[1-(2,4-difluorophenyl)cyclopropyl]-1,3-thiazol-4-yl)pyridine; Homo sapiens [Rickert 2008]
- 0.00035 mM for (4aS,5R,10bS)-9-(tert-butyl)-5-(3-fluorophenyl)-3,4,4a,5,6,10b-hexahydro-2H-pyrano[3,2-c]quinoline (pH and temperature not specified in the publication); Homo sapiens [Schiemann 2010]
- 0.00036 mM for (4aS,5R,10bS)-5-phenyl-9-propyl-3,4,4a,5,6,10b-hexahydro-2H-pyrano[3,2-c]quinoline (pH and temperature not specified in the publication); Homo sapiens [Schiemann 2010]
- 0.0004037 mM for 2-((1,1-bis(4-chlororophenyl)-2-phenylethyl)sulfanyl)ethanamine (inhibition of basal ATPase activity, pH not specified in the publication, 25°C); Homo sapiens [Abualhasan 2012]
- 0.00042 mM for (4aS,5R,10bS)-9-methyl-5-phenyl-3,4,4a,5,6,10b-hexahydro-2H-pyrano[3,2-c]quinoline (pH and temperature not specified in the publication); Homo sapiens [Schiemann 2010]
- 0.0004367 mM for 2-((1-(3-chlorophenyl)-1-(4-chlorophenyl)-2-phenylethyl)sulfanyl)ethanamine (inhibition of basal ATPase activity, pH not specified in the publication, 25°C); Homo sapiens [Abualhasan 2012]
- 0.0004558 mM for (2R)-2-amino-3-((2-(4-chlorophenyl)-1,1-diphenylethyl)sulfanyl)propanoic acid (inhibition of basal ATPase activity, pH not specified in the publication, 25°C); Homo sapiens [Abualhasan 2012]
- 0.00046 mM for 1-(1-(3-hydroxyphenyl)-6-methyl-3,4-dihydro-1H-pyrido[3,4-b]indol-2(9H)-yl)propan-1-one (pH and temperature not specified in the publication); Homo sapiens [Barsanti 2010]
- 0.00047 mM for 4-[2-(1-phenylcyclopropyl)-1,3-thiazol-4-yl]pyridine 1-oxide; Homo sapiens [Rickert 2008]
- 0.0005 mM for 2-((4aS,5R,10bS)-5-phenyl-3,4,4a,5,6,10b-hexahydro-2H-pyrano[3,2-c]quinolin-9-yl)acetonitrile (pH and temperature not specified in the publication); Homo sapiens [Schiemann 2010]
- 0.0005 mM for S-trityl-L-cysteine (tight binding inhibitor, specific for kinesin Eg5. Inhibits Eg5-driven microtubule sliding velocity in a reversible fashion with a IC50 of 500 nM. The S and D-enantiomers of tritylcysteine are nearly equally potent. No inhibition of KIF2A/Kif2 (kinesin-13); Homo sapiens [Skoufias 2006]
- 0.0005142 mM for 4-((((2R)-2-ammonio-2-carboxyethyl)sulfanyl)(diphenyl)-methyl)pyridinium tetrafluoroborate (inhibition of basal ATPase activity, pH not specified in the publication, 25°C); Homo sapiens [Abualhasan 2012]
- 0.000519 mM for 2-((1-(3-chlorophenyl)-1,2-diphenylethyl)sulfanyl)ethanaminium tetrafluoroborate (inhibition of basal ATPase activity, pH not specified in the publication, 25°C); Homo sapiens [Abualhasan 2012]
- 0.00053 mM for (4aS,5R,10bS)-9-(tert-butyl)-5-(thiazol-2-yl)-3,4,4a,5,6,10b-hexahydro-2H-pyrano[3,2-c]quinoline (pH and temperature not specified in the publication); Homo sapiens [Schiemann 2010]
- 0.000532 mM for 5-[2-(1-phenylcyclopropyl)-1,3-thiazol-4-yl]pyridine-2-carbonitrile; Homo sapiens [Rickert 2008]
- 0.00054 mM for (4aS,5R,10bS)-8-chloro-7-fluoro-5-phenyl-3,4,4a,5,6,10b-hexahydro-2H-pyrano[3,2-c]quinoline (pH and temperature not specified in the publication); Homo sapiens [Schiemann 2010]
- 0.00054 mM for 4-(2-[1-(4-fluorophenyl)cyclopropyl]-1,3-thiazol-4-yl)pyridine (pH 6.8, 22°C); Homo sapiens [Rickert 2008]
- 0.0005675 mM for (2R)-2-amino-3-((1-(3-chlorophenyl)-1-(4-chlorophenyl)-2-phenylethyl)sulfanyl)propanoic acid (inhibition of basal ATPase activity, pH not specified in the publication, 25°C); Homo sapiens [Abualhasan 2012]
- 0.0005779 mM for 2-((1-(4-fluorophenyl)-1,2-diphenylethyl)sulfanyl)ethanamine (inhibition of basal ATPase activity, pH not specified in the publication, 25°C); Homo sapiens [Abualhasan 2012]
- 0.0005878 mM for 2-((1,1-bis(4-fluorophenyl)-2-phenylethyl)sulfanyl)ethanamine (inhibition of basal ATPase activity, pH not specified in the publication, 25°C); Homo sapiens [Abualhasan 2012]
- 0.0006 mM for N-(4-fluorophenyl)-2-[1-(4-fluorophenyl)-3-[2-(3-methylthiophen-2-yl)ethyl]-5-oxo-2-thioxoimidazolidin-4-yl]acetamide (inhibition of basal ATPase activity, pH 6.9, 25°C); Homo sapiens [Nagarajan 2012]
- 0.00063 mM for 3-amino-1-(1-(3-hydroxyphenyl)-3,4-dihydro-1H-pyrido[3,4-b]indol-2(9H)-yl)propan-1-one (pH and temperature not specified in the publication); Homo sapiens [Barsanti 2010]
- 0.0006656 mM for 2-((1-(4-hydroxylphenyl)-1,2-diphenylethyl)sulfanyl)ethanamine (inhibition of basal ATPase activity, pH not specified in the publication, 25°C); Homo sapiens [Abualhasan 2012]
- 0.0006845 mM for 2-((1,1,2-triphenylethyl)sulfanyl)ethanaminium tetrafluoroborate (inhibition of basal ATPase activity, pH not specified in the publication, 25°C); Homo sapiens [Abualhasan 2012]
- 0.00072 mM for (4aS,5R,10bS)-9-chloro-5-phenyl-3,4,4a,5,6,10b-hexahydro-2H-pyrano[3,2-c]quinoline (pH and temperature not specified in the publication); Homo sapiens [Schiemann 2010]
- 0.00076 mM for (2S)-2-amino-1-(6-chloro-1-(3-hydroxyphenyl)-3,4-dihydro-1H-pyrido[3,4-b]indol-2(9H)-yl)-3-methylbutan-1-one (pH and temperature not specified in the publication); Homo sapiens [Barsanti 2010]
- 0.00076 mM for 3-amino-1-(6-fluoro-1-(3-hydroxyphenyl)-3,4-dihydro-1H-pyrido[3,4-b]indol-2(9H)-yl)propan-1-one (pH and temperature not specified in the publication); Homo sapiens [Barsanti 2010]
- 0.0007895 mM for 2-((1-(2-fluorophenyl)-1,2-diphenylethyl)sulfanyl)ethanamine (inhibition of basal ATPase activity, pH not specified in the publication, 25°C); Homo sapiens [Abualhasan 2012]
- 0.00086 mM for 1-(6-chloro-1-(3-hydroxyphenyl)-3,4-dihydro-1H-pyrido[3,4-b]indol-2(9H)-yl)-2-(piperidin-4-yl)ethanone (pH and temperature not specified in the publication); Homo sapiens [Barsanti 2010]
- 0.00087 mM for (4aS,10bS)-9-(tert-butyl)-5-(3-fluorophenyl)-3,4,4a,5,6,10b-hexahydro-2H-pyrano[3,2-c]quinoline (pH and temperature not specified in the publication); Homo sapiens [Schiemann 2010]
- 0.0009 mM for (1-(3-hydroxyphenyl)-6-methyl-3,4-dihydro-1H-pyrido[3,4-b]indol-2(9H)-yl)(1-methylpiperidin-3-yl)methanone (pH and temperature not specified in the publication); Homo sapiens [Barsanti 2010]
- 0.000903 mM for SB-731489 (mutant D130V, pH 6.8); Homo sapiens [Luo 2007]
- 0.00091 mM for (4aS,5R,10bS)-9-(pentafluoro-lambda6-sulfanyl)-5-phenyl-3,4,4a,5,6,10b-hexahydro-2H-pyrano[3,2-c]quinoline (pH and temperature not specified in the publication); Homo sapiens [Schiemann 2010]
- 0.0009422 mM for 2-((diphenyl(pyridin-4-yl)methyl)sulfanyl)ethanamine (inhibition of basal ATPase activity, pH not specified in the publication, 25°C); Homo sapiens [Abualhasan 2012]
- 0.001 mM for 2-[1-(4-methoxyphenyl)-5-oxo-3-[2-(thiophen-2-yl)ethyl]-2-thioxoimidazolidin-4-yl]-N-phenylacetamide (inhibition of basal ATPase activity, pH 6.9, 25°C); Homo sapiens [Nagarajan 2012]
- 0.0011 mM for (4aS,5R,10bS)-9-(tert-butyl)-5-(pyridin-3-yl)-3,4,4a,5,6,10b-hexahydro-2H-pyrano[3,2-c]quinoline (pH and temperature not specified in the publication); Homo sapiens [Schiemann 2010]
- 0.00125 mM for (4aS,5R,10bS)-8,9-dimethyl-5-phenyl-3,4,4a,5,6,10b-hexahydro-2H-pyrano[3,2-c]quinoline (pH and temperature not specified in the publication); Homo sapiens [Schiemann 2010]
- 0.0015 mM for furan-2-yl[4-(3-hydroxyphenyl)-6-methyl-2-thioxo-1,2,3,4-tetrahydropyrimidin-5-yl]methanone (22°C, inhibition of basal ATPase activity); Homo sapiens [Klein 2007]
- 0.00152 mM for 1-phenethylamino-3-phenothiazin-10-yl-propan-2-ol (pH 6.8, 30°C); Homo sapiens [Okumura 2006]
- 0.0017 mM for 1-(benzenesulfonyl)-4-chloro-2-nitrobenzene (pH and temperature not specified in the publication); Homo sapiens [Braun 2015]
- 0.0017 mM for 3-amino-1-(1-(3-hydroxyphenyl)-6-phenyl-3,4-dihydro-1H-pyrido[3,4-b]indol-2(9H)-yl)propan-1-one (pH and temperature not specified in the publication); Homo sapiens [Barsanti 2010]
- 0.0023 mM for 3-((4aS,5R,10bS)-9-(tert-butyl)-3,4,4a,5,6,10b-hexahydro-2H-pyrano[3,2-c]quinolin-5-yl)aniline (pH and temperature not specified in the publication); Homo sapiens [Schiemann 2010]
- 0.0023 mM for kinesin spindle protein activator-1; Homo sapiens [Luo 2008]
- 0.0024 mM for N-(4-methoxyphenyl)-2-[3-[2-(3-methylthiophen-2-yl)ethyl]-5-oxo-1-phenyl-2-thioxoimidazolidin-4-yl]acetamide (inhibition of basal ATPase activity, pH 6.9, 25°C); Homo sapiens [Nagarajan 2012]
- 0.0025 mM for 1-(1-(3-hydroxyphenyl)-3,4-dihydro-1H-pyrido[3,4-b]indol-2(9H)-yl)ethanone (i.e. tetrahydro-beta-carboline, pH and temperature not specified in the publication); Homo sapiens [Barsanti 2010]
- 0.003 mM for 1-(benzenesulfonyl)-2-nitrobenzene (pH and temperature not specified in the publication); Homo sapiens [Braun 2015]
- 0.003 mM for furan-2-yl[4-(3-hydroxyphenyl)-6-methyl-2-thioxo-1,2,3,4-tetrahydropyrimidin-5-yl]methanone (22°C, inhibition of microtubule-stimulated ATPase activity); Homo sapiens [Klein 2007]
- 0.0037 mM for (4aS,5R,10bS)-5-phenyl-9-(trifluoromethoxy)-3,4,4a,5,6,10b-hexahydro-2H-pyrano[3,2-c]quinoline (pH and temperature not specified in the publication); Homo sapiens [Schiemann 2010]
- 0.004 mM for 2-(2-sulfanylethoxy)ethyl 4-(3-hydroxyphenyl)-6-methyl-2-thioxo-1,2,3,4-tetrahydropyrimidine-5-carboxylate (22°C, inhibition of basal ATPase activity); Homo sapiens [Klein 2007]
- 0.0045 mM for 2-[2-(acetylsulfanyl)ethoxy]ethyl 4-(3-hydroxyphenyl)-6-methyl-2-thioxo-1,2,3,4-tetrahydropyrimidine-5-carboxylate (22°C, inhibition of basal ATPase activity); Homo sapiens [Klein 2007]
- 0.0045 mM for 3-amino-1-(6-hydroxy-1-(3-hydroxyphenyl)-3,4-dihydro-1H-pyrido[3,4-b]indol-2(9H)-yl)propan-1-one (pH and temperature not specified in the publication); Homo sapiens [Barsanti 2010]
- 0.0048 mM for 1-(benzenesulfonyl)-4-fluoro-2-nitrobenzene (pH and temperature not specified in the publication); Homo sapiens [Braun 2015]
- 0.005278 mM for (2R)-2-amino-3-((2-(3,4-chlorophenyl)-1,1-diphenylethyl)sulfanyl)propanoic acid (inhibition of basal ATPase activity, pH not specified in the publication, 25°C); Homo sapiens [Abualhasan 2012]
- 0.0053 mM for (4aS,5R,10bS)-N,N-dimethyl-5-phenyl-3,4,4a,5,6,10b-hexahydro-2H-pyrano[3,2-c]quinolin-9-amine (pH and temperature not specified in the publication); Homo sapiens [Schiemann 2010]
- 0.0055 mM for 2-(2-sulfanylethoxy)ethyl 4-(3-hydroxyphenyl)-6-methyl-2-thioxo-1,2,3,4-tetrahydropyrimidine-5-carboxylate (22°C, inhibition of microtubule-stimulated ATPase activity); Homo sapiens [Klein 2007]
- 0.0061 mM for ethyl 4-(3-hydroxyphenyl)-6-methyl-2-thioxo-1,2,3,4-tetrahydropyrimidine-5-carboxylate (22°C, inhibition of basal ATPase activity); Homo sapiens [Klein 2007]
- 0.0063 mM for 5-(2-fluorophenyl)-2,9-dimethyl-5,6-dihydropyrazolo[1,5-c]quinazoline (inhibition of basal ATPase activity, pH 6.9, 25°C); Homo sapiens [Nagarajan 2012]
- 0.0064 mM for 2-(4-chloro-2-nitrobenzene-1-sulfonyl)thiophene (pH and temperature not specified in the publication); Homo sapiens [Braun 2015]
- 0.0066 mM for 3-amino-1-(1-(2-aminopyridin-4-yl)-6-chloro-3,4-dihydro-1H-pyrido[3,4-b]indol-2(9H)-yl)propan-1-one (pH and temperature not specified in the publication); Homo sapiens [Barsanti 2010]
- 0.0068 mM for (4aS,5R,10bS)-9-(tert-butyl)-5-(3-chlorophenyl)-3,4,4a,5,6,10b-hexahydro-2H-pyrano[3,2-c]quinoline (pH and temperature not specified in the publication); Homo sapiens [Schiemann 2010]
- 0.0081 mM for (2R)-2-amino-1-(6-chloro-1-(3-hydroxyphenyl)-3,4-dihydro-1H-pyrido[3,4-b]indol-2(9H)-yl)-3-methylbutan-1-one (pH and temperature not specified in the publication); Homo sapiens [Barsanti 2010]
- 0.0092 mM for furan-2-yl[4-(3-hydroxyphenyl)-6-methyl-2-thioxo-1,2,3,4-tetrahydropyrimidin-5-yl]methanone (cell-based assay on monoastral spindles); Homo sapiens [Klein 2007]
- 0.01 mM for (4aS,10bS)-5-phenyl-3,4,4a,5,6,10b-hexahydro-2H-pyrano[3,2-c]quinoline (above 0.01 mM, pH and temperature not specified in the publication); Homo sapiens [Schiemann 2010]

References:
[Vale 1985] Vale, R.D.; Reese, T.S.; Sheetz, M.P. Identification of a novel force-generating protein, kinesin, involved in microtubule-based motility (1985), Cell, 42, 39-50.
[Mitchison 1986] Mitchison, T.J. The role of microtubule polarity in the movement of kinesin and kinetochores (1986), J. Cell Sci. Suppl., 5, 121-128.
[Skoufias 2006] Skoufias, D.A.; DeBonis, S.; Saoudi, Y.; Lebeau, L.; Crevel, I.; Cross, R.; Wade, R.H.; Hackney, D.; Kozielski, F. S-trityl-L-cysteine is a reversible, tight binding inhibitor of the human kinesin Eg5 that specifically blocks mitotic progression (2006), J. Biol. Chem., 281, 17559-17569.
[Okumura 2006] Okumura, H.; Nakazawa, J.; Tsuganezawa, K.; Usui, T.; Osada, H.; Matsumoto, T.; Tanaka, A.; Yokoyama, S. Phenothiazine and carbazole-related compounds inhibit mitotic kinesin Eg5 and trigger apoptosis in transformed culture cells (2006), Toxicol. Lett., 166, 44-52.
[Rickert 2008] Rickert, K.W.; Schaber, M.; Torrent, M.; Neilson, L.A.; Tasber, E.S.; Garbaccio, R.; Coleman, P.J.; Harvey, D.; Zhang, Y.; Yang, Y.; Marshall, G.; Lee, L.; Walsh, E.S.; Hamilton, K.; Buser, C.A. Discovery and biochemical characterization of selective ATP competitive inhibitors of the human mitotic kinesin KSP (2008), Arch. Biochem. Biophys., 469, 220-231.
[Klein 2007] Klein, E.; DeBonis, S.; Thiede, B.; Skoufias, D.A.; Kozielski, F.; Lebeau, L. New chemical tools for investigating human mitotic kinesin Eg5 (2007), Bioorg. Med. Chem., 15, 6474-6488.
[Luo 2008] Luo, L.; Carson, J.D.; Molnar, K.S.; Tuske, S.J.; Coales, S.J.; Hamuro, Y.; Sung, C.M.; Sudakin, V.; Auger, K.R.; Dhanak, D.; Jackson, J.R.; Huang, P.S.; Tummino, P.J.; Copeland, R.A. Conformation-dependent ligand regulation of ATP hydrolysis by human KSP - activation of basal hydrolysis and inhibition of microtubule-stimulated hydrolysis by a single, small molecule modulator (2008), J. Am. Chem. Soc., 130, 7584-7591.
[Parrish 2007] Parrish, C.A.; Adams, N.D.; Auger, K.R.; Burgess, J.L.; Carson, J.D.; Chaudhari, A.M.; Copeland, R.A.; Diamond, M.A.; Donatelli, C.A.; Duffy, K.J.; Faucette, L.F.; Finer, J.T.; Huffman, W.F.; Hugger, E.D.; Jackson, J.R.; Knight, S.D.; Luo, L.; Moore, M.L.; Newlander, K.A.; Ridgers, L.H.; Sakowicz, R.; Shaw, A.N.; Sung, C.-H.M. Novel ATP-competitive kinesin spindle protein inhibitors (2007), J. Med. Chem., 50, 4939-4952.
[Luo 2007] Luo, L.; Parrish, C.A.; Nevins, N.; McNulty, D.E.; Chaudhari, A.M.; Carson, J.D.; Sudakin, V.; Shaw, A.N.; Lehr, R.; Zhao, H.; Sweitzer, S.; Lad, L.; Wood, K.W.; Sakowicz, R.; Annan, R.S.; Huang, P.S.; Jackson, J.R.; Dhanak, D.; Copeland, R.A.; Auger, K.R. ATP-competitive inhibitors of the mitotic kinesin KSP that function via an allosteric mechanism (2007), Nat. Chem. Biol., 3, 722-726.
[Schiemann 2010] Schiemann, K.; Finsinger, D.; Zenke, F.; Amendt, C.; Knoechel, T.; Bruge, D.; Buchstaller, H.P.; Emde, U.; Staehle, W.; Anzali, S. The discovery and optimization of hexahydro-2H-pyrano[3,2-c]quinolines (HHPQs) as potent and selective inhibitors of the mitotic kinesin-5 (2010), Bioorg. Med. Chem. Lett., 20, 1491-1495.
[Barsanti 2010] Barsanti, P.A.; Wang, W.; Ni, Z.J.; Duhl, D.; Brammeier, N.; Martin, E.; Bussiere, D.; Walter, A.O. The discovery of tetrahydro-beta-carbolines as inhibitors of the kinesin Eg5 (2010), Bioorg. Med. Chem. Lett., 20, 157-160.
[Abualhasan 2012] Abualhasan, M.; Good, J.; Wittayanarakul, K.; Anthony, N.; Berretta, G.; Rath, O.; Kozielski, F.; Sutcliffe, O.; MacKay, S. Doing the methylene shuffle - Further insights into the inhibition of mitotic kinesin Eg5 with S-trityl L-cysteine (2012), Eur. J. Med. Chem., 54, 483-498.
[Zhao 2010] Zhao, Y.C.; Kull, F.J.; Cochran, J.C. Modulation of the kinesin ATPase cycle by neck linker docking and microtubule binding (2010), J. Biol. Chem., 285, 25213-25220.
[Nagarajan 2012] Nagarajan, S.; Skoufias, D.A.; Kozielski, F.; Pae, A.N. Receptor-ligand interaction-based virtual screening for novel Eg5/kinesin spindle protein inhibitors (2012), J. Med. Chem., 55, 2561-2573.
[Yokoyama 2015] Yokoyama, H.; Sawada, J.; Katoh, S.; Matsuno, K.; Ogo, N.; Ishikawa, Y.; Hashimoto, H.; Fujii, S.; Asai, A. Structural basis of new allosteric inhibition in kinesin spindle protein Eg5 (2015), ACS Chem. Biol., 10, 1128-1136.
[Braun 2015] Braun, J.; Moeckel, M.M.; Strittmatter, T.; Marx, A.; Groth, U.; Mayer, T.U. Synthesis and biological evaluation of optimized inhibitors of the mitotic kinesin Kif18A (2015), ACS Chem. Biol., 10, 554-560.